Reaction: 2 NADH (MNXM10) + 3-nitrophenol (MNXM14595) + 2 H(+) (MNXM1) = 3-hydroxyaminophenol (MNXM3477) + 2 NAD(+) (MNXM8) + H2O (WATER)
Mass and charge balanced.

The same reaction in each source database:
- KEGG: 3-Nitrophenol + 2 NADH + 2 H+ <=> 3-Hydroxyaminophenol + 2 NAD+ + H2O
- ModelSEED: 2 NADH + 2 H+ + 3-Nitrophenol = H2O + 2 NAD + 3-Hydroxyaminophenol

Names: 3-hydroxyaminophenol:NAD+ oxidoreductase; R09288
EC numbers: 1.7.1.-
Source identifiers: KEGG R09288, ModelSEED rxn16148
MetaNetX MNXR112721
